Relations of Homo sapiens NOX1 in Comparative Toxicogenomics Database, through Pathway Commons
Pathway Commons computed the links between genes from records about chemicals. Many just mean that two genes share a chemical or a treatment in the cited papers.

NOX1 catalyses a step that precedes the step catalysed by IL1B [PMID 22307971].
NOX1 changes the state of ATP5PF [PMID 15949477, 22307971]; BCL2 [PMID 17136320, 22307971]; BID [PMID 19464277, 22307971, 23660334]; CASP3 [PMID 19464277, 22307971, 23660334, 26884717]; CHUK [PMID 20715105]; IL2 [PMID 22307971, 22429591]; MMP2 [PMID 11929863, 17561096, 22307971]; PARP1 [PMID 22307971, 24100277]; PRNP [PMID 19697239, 22307971]; PTK2 [PMID 16124896, 17888894, 19464277, 22307971, 22440610, 22710416 and 2 more]; TP53 [PMID 17136320, 22307971, 22886373].
NOX1 controls consumption of ethanol [PMID 22307971].
NOX1 controls production of reactive oxygen species [PMID 22307971].
NOX1 has its expression controlled by CAV1 [PMID 24835767]; HRAS [PMID 22307971].
NOX1 has its state changed by ACHE [PMID 20832062, 23688862]; ANGPTL4 [PMID 20832062, 28842503]; CES1 [PMID 20832062, 21049984]; CES2 [PMID 20832062, 21049984]; FADS1 [PMID 20832062]; HMGCR [PMID 18332269, 20832062]; LEPR [PMID 14625131, 20832062]; PLA2G5 [PMID 9495842, 20832062]; PON1 [PMID 10952224, 20832062]; PON2 [PMID 9842991, 14996478, 20832062].
NOX1 is affected by 1,1,1-Trichloro-2-(o-chlorophenyl)-2-(p-chlorophenyl)ethane [PMID 35122929]; Adiponectin; Arsenic [PMID 22552367]; Arsenic Trioxide [PMID 30012499]; DDE [PMID 25386960]; N(alpha)-methyl-L-tryptophan [PMID 31054353]; PhIP [PMID 22307971]; Resveratrol [PMID 19293636, 26667767]; U0126 [PMID 22307971]; Zinc deficiency [PMID 18356318]; acteoside [PMID 16393473]; aflatoxin B1 [PMID 30157460]; apocynin [PMID 30797899]; arachidonic acid [PMID 20832062]; bisphenol A [PMID 31601247]; butanal [PMID 26079696]; calcitriol [PMID 21592394]; carvacrol; chromium(6+) [PMID 21742780, 22552367]; crystal violet [PMID 24535435]; dibenziodolium [PMID 15364949, 16393473, 22307971, 30797899]; diminazene diaceturate [PMID 29977014]; fulvestrant [PMID 31601247]; geraniol [PMID 27107694]; hexadecanoic acid [PMID 27107694].
NOX1 is affected by lipopolysaccharide [PMID 19293636, 24835767, 24973090, 26667767, 32191445, 35774596]; maneb [PMID 30797899]; naphthoquinone [PMID 23811387]; nickel dichloride [PMID 22648416]; niclosamide [PMID 36318118]; nitrogen oxide [PMID 28151741]; paraquat [PMID 30797899]; quercetin [PMID 35122929]; ruxolitinib [PMID 30012499]; silicon dioxide [PMID 25895662]; sodium arsenite [PMID 29301061]; testosterone [PMID 21592394]; torcetrapib [PMID 25617244].